TMEM9B (TMEM9 domain family, member B)
Signalling relations curated in SPIKE. Organism: Homo sapiens.

- Interacts with: DDX24 (Y2H) [PMID 16169070, 17145710]